Reaction catalysed:
- sn-glycerol 3-phosphate + O2 = dihydroxyacetone phosphate + H2O2
Rhea reactions: sn-glycerol 3-phosphate + O2 = dihydroxyacetone phosphate + H2O2 (RHEA:18369)
Cofactors recorded on its proteins: FAD (10)
Pathways recorded on its proteins:
- Membrane lipid metabolism; glycerophospholipid metabolism (2)
- Polyol metabolism; glycerol degradation via glycerol kinase pathway; glycerone phosphate from sn-glycerol 3-phosphate (aerobic route) (2)

Swiss-Prot proteins (10 in 10 organisms):
- Enterococcus casseliflavus (Enterococcus flavescens): glpO (O86963)
- Lactococcus lactis subsp. lactis (strain IL1403) (Streptococcus lactis): glpO (Q9CG65)
- Mycoplasmoides genitalium (strain ATCC 33530 / DSM 19775 / NCTC 10195 / G37) (Mycoplasma genitalium): MG039 (P47285)
- Mycoplasmoides pneumoniae (strain ATCC 29342 / M129 / Subtype 1) (Mycoplasma pneumoniae): glpD (P75063)
- Streptococcus pneumoniae serotype 4 (strain ATCC BAA-334 / TIGR4): glpO (P35596)
- Streptococcus pyogenes serotype M1: glpO (Q99YI8)
- Streptococcus pyogenes serotype M18 (strain MGAS8232): glpO (Q8NZX0)
- Streptococcus pyogenes serotype M3 (strain ATCC BAA-595 / MGAS315): glpO (P0DB20)
- Streptococcus pyogenes serotype M3 (strain SSI-1): glpO (P0DB21)
- Streptococcus pyogenes serotype M6 (strain ATCC BAA-946 / MGAS10394): glpO (Q5XAK0)

This is EC 1.1.3.21, glycerol-3-phosphate oxidase.
Other names: alpha-glycerophosphate oxidase
Class: Oxidoreductases (EC 1.-.-.-) > Acting on the CH-OH group of donors (EC 1.1.-.-) > With oxygen as acceptor (EC 1.1.3.-)
